Candidate Homo sapiens genes, from OCR of the figure and alias matching: MSC, MCC, GAA

Caption: Schematic overview of the native, modified, and novel methylotrophic pathways in bacteria described in this review. CHOH = formaldehyde; HC = homoserine cycle; STC = serine–threonine cycle; MSC = modified serine cycle; MCC = methanol condensation cycle; RGP = reductive glycine pathway; HACL = 2-hydroxyacyl-CoA-lyase; SACA = synthetic acetyl-CoA; GAA = glycolaldehyde assimilation; GAPA = glycolaldehyde-allose 6-phosphate; DAS = dihydroxyacetone synthase; FLS = formolase.
Paper: Unravelling Formaldehyde Metabolism in Bacteria: Road towards Synthetic Methylotrophy. Vivien Jessica Klein, et al. Microorganisms. 2022 Feb;10(2):220. PMC8879981, F1
Pathway figure: Unravelling Formaldehyde Metabolism in Bacteria: Road towards Synthetic Methylotrophy
